Category: CALCR
Organism: Homo sapiens
Source: CellChatDB complex, pathway

Members (6):
- ADM, CALCA, CALCB, CALCR, CALCRL, IAPP